# Didanosine
KEGG compound C06953

[Properties]
Formula: C10H12N4O3
Exact mass: 236.0909
Mol weight: 236.23

[Comment]
Same as: D00296

[Cross-references]
CAS: 69655-05-6
PubChem: 9168
ChEBI: 490877
PDB-CCD: 2DI[PDBj]
NIKKAJI: J261.930J
